Rho-related BTB domain-containing protein 1/2
KEGG ortholog K07868
Symbol: RHOBTB1_2

Pathways:
* Ubiquitin mediated proteolysis (map04120)

Diseases:
* Early infantile epileptic encephalopathy (H00606)

Functional classification:
* KEGG Orthology (KO) > Brite Hierarchies > Protein families: genetic information processing > Ubiquitin system
* KEGG Orthology (KO) > Brite Hierarchies > Protein families: signaling and cellular processes > GTP-binding proteins
* Ubiquitin system > Ubiquitin ligases (E3) > Multi subunit type E3 > Cul3 complex > Adoptor and target recognizing subunit (BTB)
* GTP-binding proteins > Small (monomeric) G-proteins > Rho Family > RhoBTB

Genes in model organisms:
* Homo sapiens (human): RHOBTB2, RHOBTB1
* Mus musculus (house mouse): Rhobtb2, Rhobtb1
* Drosophila melanogaster (fruit fly): RhoBTB
* Rattus norvegicus (rat): Rhobtb2, Rhobtb1
* Danio rerio (zebrafish): rhobtb1, rhobtb4, rhobtb2b, rhobtb2a

References:
* Berthold J et al. Characterization of RhoBTB-dependent Cul3 ubiquitin ligase complexes--evidence for an autoregulatory mechanism. Exp Cell Res 314:3453-65 (2008) doi:10.1016/j.yexcr.2008.09.005
